47 reactions in ModelSEED biochemistry, ordered through shared intermediates.

1. NAD + Phenylcarbinol <=> NADH + H+ + Benzaldehyde
  Aromatic alcohol:NAD+ oxidoreductase, rxn01293; EC 1.1.1.90; dG'0 2.4 +/- 1.1 kcal/mol (openTECR)
2. H2O + NAD + Benzaldehyde => NADH + 2 H+ + Benzoate
  Benzaldehyde:NAD+ oxidoreductase, rxn01032; EC 1.2.1.28, 1.2.1.29; dG'0 -8.2 +/- 0.4 kcal/mol (eQuilibrator)
3. 4-Methylmuconolactone => 3-Methylmuconolactone
  4-Carboxymethyl-4-methylbut-2-en-1,4-olide methylmutase, rxn03109; EC 5.4.99.14
4. 3-Methylmuconolactone => H+ + 4-Methyl-3-oxoadipate-enol-lactone
  3-methyl-5-oxo-2,5-dihydrofuran-2-acetate delta3-delat2-isomerase, rxn16087; EC 5.3.3.-, 5.3.3.4, 5.5.1.-
5. NADH + O2 + H+ + Tosylate => H2O + NAD + 4-Sulfobenzyl alcohol
  R05281, rxn03593; EC 1.14.13.-, 1.14.99.-
6. NAD + 4-Sulfobenzyl alcohol <=> NADH + H+ + 4-Sulfobenzaldehyde
  4-(hydroxymethyl)benzenesulfonate:NAD+ oxidoreductase, rxn03583; EC 1.1.1.257; dG'0 6.9 +/- 0.3 kcal/mol (eQuilibrator)
7. H2O + NAD + 4-Sulfobenzaldehyde => NADH + 2 H+ + 4-Sulfobenzoate
  4-formylbenzenesulfonate:NAD+ oxidoreductase, rxn03584; EC 1.2.1.62; dG'0 -8.9 +/- 0.4 kcal/mol (eQuilibrator)
8. NADH + O2 + H+ + 4-Sulfobenzoate => NAD + Sulfite + Protocatechuate
  4-sulfobenzoate,NADH:oxygen oxidoreductase (3,4-hydroxylating, sulfite-forming), rxn01197; EC 1.14.12.8
9. NADH + O2 + H+ + Tosylate => NAD + Sulfite + 4-Methylcatechol
  toluene-4-sulfonate,NADH:oxygen oxidoreductase (3,4-hydroxylating, sulfite-forming), rxn03606; EC 1.14.12.-
10. O2 + 4-Methylcatechol => 2 H+ + 3-Methyl-cis,cis-muconate
  4-Methylcatechol:oxygen 1,2-oxidoreductase(decyclizing), rxn03611; EC 1.13.11.1
11. H+ + 3-Methyl-cis,cis-muconate => 3-Methylmuconolactone
  muconate cycloisomerase, rxn16091; EC 5.5.1.1
12. 4-Methylmuconolactone <=> H+ + 3-Methyl-cis,cis-muconate
  4-Methylmuconolactone lyase (decyclizing), rxn03612; EC 5.5.1.1, 5.5.1.7
13. O2 + 4 H+ + 2 Tosylate => 2 Sulfite + 2 p-Cresol
  R07663, rxn07478; EC 1.14.13.-
14. H2O + p-Cresol + 4 Oxidizedferredoxin <=> 4 H+ + p-Hydroxybenzaldehyde + 4 Reducedferredoxin
  4-cresol:acceptor oxidoreductase (methyl-hydroxylating), rxn14227; EC 1.17.99.1
15. H2O + NAD + p-Hydroxybenzaldehyde => NADH + 2 H+ + 4-Hydroxybenzoate
  4-hydroxybenzaldehyde:NAD+ oxidoreductase, rxn00957; EC 1.2.1.28, 1.2.1.64; dG'0 -8.4 +/- 0.4 kcal/mol (eQuilibrator)
16. H2O + Phenylcarbinol + Oxidizedferredoxin <=> O2 + 2 H+ + Toluol + Reducedferredoxin
  toluene, ferredoxin:oxygen oxidoreductase, rxn11959; EC 1.14.13.-, 1.14.15.-
17. NADH + O2 + H+ + Toluol => NAD + Toluene-cis-dihydrodiol
  toluene,NADH:oxygen oxidoreductase (1,2-hydroxylating), rxn02539; EC 1.14.12.11
18. NAD + Toluene-cis-dihydrodiol => NADH + H+ + 3-Methylcatechol
  Toluene-cis-1,2-dihydrodiol:NAD+ oxidoreductase, rxn02860; EC 1.3.1.19
19. NADH + O2 + H+ + 2,4-Dichlorotoluene => NAD + 4,6-Dichloro-3-methyl-cis-1,2-dihydroxycyclohexa-3,5-diene
  R09201, rxn16063; EC 1.14.12.-
20. NAD + 4,6-Dichloro-3-methyl-cis-1,2-dihydroxycyclohexa-3,5-diene => NADH + H+ + 4,6-Dichloro-3-methylcatechol
  R09213, rxn16075; EC 1.3.1.-
21. O2 + 4,6-Dichloro-3-methylcatechol => 2 H+ + 3,5-Dichloro-2-methylmuconate
  R09214, rxn16076; EC 1.13.11.-
22. H+ + 3,5-Dichloro-2-methylmuconate <=> 3,5-Dichloro-2-methylmuconolactone
  chloromuconate chloromuconate, rxn16077; EC 5.5.1.7
23. 3,5-Dichloro-2-methylmuconolactone <=> H+ + Cl- + 3-Chloro-2-methyldienelactone
  chloromuconate cycloisomerase, rxn16079; EC 5.5.1.7
24. Cl- + 2-Chloro-5-methyl-cis-dienelactone => 3,5-Dichloro-2-methylmuconate
  chloromuconate cycloisomerase, rxn16083; EC 5.5.1.7
25. H+ + 3-Chloro-2-methylmaleylacetate => H2O + 3-Chloro-2-methyldienelactone
  dienelactone hydrolase, rxn16082; EC 3.1.1.45
26. H+ + 2-Chloro-5-methylmaleylacetate => H2O + 2-Chloro-5-methyl-cis-dienelactone
  dienelactone hydrolase, rxn16084; EC 3.1.1.45
27. NADH + 2-Chloro-5-methylmaleylacetate <=> NAD + Cl- + 5-Methylmaleylacetate
  maleylacetate reductase, rxn16085; EC 1.3.1.32
28. NADH + H+ + 5-Methylmaleylacetate => NAD + 2-Methyl-3-oxoadipate
  maleylacetate reductase, rxn16086; EC 1.3.1.32; dG'0 -15.5 +/- 0.4 kcal/mol (eQuilibrator)
29. 4-Methyl-3-oxoadipate => H2O + 4-Methyl-3-oxoadipate-enol-lactone
  R09226, rxn16088; EC 3.1.1.-, 3.1.1.24
30. O2 + H+ + Tosylate => Sulfate + p-Cresol
  unnamed reaction, rxn39849
31. H2O + NADP + p-Hydroxybenzaldehyde => NADPH + 2 H+ + 4-Hydroxybenzoate
  4-Hydroxybenzaldehyde:NADP+ oxidoreductase, rxn00958; EC 1.2.1.7; dG'0 -8.4 +/- 0.4 kcal/mol (eQuilibrator)
32. H2O + NADP + Benzaldehyde => NADPH + 2 H+ + Benzoate
  benzaldehyde:NADP+ oxidoreductase, rxn01033; EC 1.2.1.7; dG'0 -8.2 +/- 0.4 kcal/mol (eQuilibrator)
33. NADPH + O2 + H+ + Toluol => H2O + NADP + o-Cresol
  Toluene,NADPH:oxogen oxidoreductase (2-hydroxylating), rxn02540; EC 1.14.13.7
34. NADPH + O2 + H+ + o-Cresol => H2O + NADP + 3-Methylcatechol
  o-Cresol,NADPH:oxogen oxidoreductase (2-hydroxylating), rxn02577; EC 1.14.13.7
35. NADPH + O2 + H+ + Toluol => H2O + NADP + m-Cresol
  Toluene,NADPH:oxogen oxidoreductase (3-hydroxylating), rxn02541; EC 1.14.13.-
36. NADPH + O2 + H+ + m-Cresol => H2O + NADP + 3-Methylcatechol
  3-Cresol,NADPH:oxogen oxidoreductase (2-hydroxylating), rxn02545; EC 1.14.13.7
37. NADP + 3-Hydroxybenzyl alcohol <=> NADPH + H+ + 3-Hydroxybenzaldehyde
  3-Hydroxybenzyl-alcohol:NADP+ oxidoreductase, rxn02887; EC 1.1.1.97; dG'0 1.0 +/- 0.0 kcal/mol (openTECR)
38. H2O + NADP + 3-Hydroxybenzaldehyde <=> NADPH + 2 H+ + 3-Hydroxybenzoate
  3-hydroxybenzaldehyde:NADP+ oxidoreductase, rxn07481; EC 1.2.1.7; dG'0 -6.8 +/- 0.6 kcal/mol (eQuilibrator)
39. H2O + NAD + 3-Hydroxybenzaldehyde <=> NADH + 2 H+ + 3-Hydroxybenzoate
  3-hydroxybenzaldehyde:NAD+ oxidoreductase, rxn07482; EC 1.2.1.28, 1.2.1.64; dG'0 -6.8 +/- 0.5 kcal/mol (eQuilibrator)
40. NAD + (Hydroxymethylphenyl)succinyl-CoA <=> NADH + H+ + Benzoylsuccinyl-CoA
  (3S)-3-Hydroxyacyl-CoA:NAD+ oxidoreductase, rxn03860; EC 1.1.1.35; dG'0 6.4 +/- 0.3 kcal/mol (eQuilibrator)
41. CoA + Benzoylsuccinyl-CoA <=> Succinyl-CoA + Benzoyl-CoA
  R05587, rxn03867; EC 2.3.1.-, 2.3.1.M17; dG'0 -6.7 +/- 0.7 kcal/mol (eQuilibrator)
42. Succinyl-CoA + Benzylsuccinate <=> Succinate + Benzylsuccinyl-CoA
  R05588, rxn03868; EC 2.8.3.15; dG'0 -0.2 +/- 0.4 kcal/mol (eQuilibrator)
43. Benzylsuccinyl-CoA + 2 Electron-transferring flavoprotein <=> E-Phenylitaconyl-CoA + 2 Reduced electron-transferring flavoprotein
  (R)-benzylsuccinyl-CoA:electron transfer flavoprotein oxidoreductase, rxn06940; EC 1.3.8.3, 1.3.99.21
44. H2O + E-Phenylitaconyl-CoA <=> (Hydroxymethylphenyl)succinyl-CoA
  R05599, rxn03878; EC 4.2.1.-; dG'0 0.2 +/- 0.5 kcal/mol (eQuilibrator)
45. Fumarate + Toluol <=> Benzylsuccinate
  Benzylsuccinate fumarate-lyase, rxn03877; EC 4.1.99.11; dG'0 -10.2 +/- 0.5 kcal/mol (eQuilibrator)
46. Toluol => p-Cresol
  R05666, rxn03937
47. NADH + O2 + H+ + m-Cresol => H2O + NAD + 3-Hydroxybenzyl alcohol
  R07665, rxn07480; EC 1.14.13.-

Name of this KEGG pathway: Toluene degradation